Nmt2 (MGI:MGI:1202298)
GO-CAM causal activity model. Organism: Mus musculus.

Annotated activities:
- Nmt2 has glycylpeptide N-tetradecanoyltransferase activity [PMID 11527981]
- Nmt2 acts causally upstream of or within N-terminal protein myristoylation [PMID 11527981]
- Nmt2 acts causally upstream of or within N-terminal peptidyl-glycine N-myristoylation [PMID 9506952]
Other statements:
- Nmt2 (located in cytoplasm) [PMID 9506952]